SynGO synapse annotation of Dixdc1
GO-CAM causal activity model. Organism: Mus musculus.
Rationale: Figure 1e: DIXDC1 and PSD95 (DLG4) were enriched in PSD biochemical fractions from P28 mouse brains. 2 distinct isoforms of DIXDC1 can be discerned on the western blot. Figure 1c: immunofluorescence imaging of DIXDC1 and PSD95 showed partial co-localization in 14DIV cortical neuronal cultures. Figure 1g: immunofluorescence imaging of GFP-DIXDC1-isoform1 and GFP-DIXDC1-isoform2 together with endogenous PSD95 showed localization of both isoforms to dendrites and dendritic spines in 14DIV cortical neuronal cultures.. Experimental description: M&M: "Cortical neuron cultures were prepared from Dixdc1 KO mouse, C57BL/6 (Charles River Laboratories), or CD-1 (Charles River) mouse E16 embryos as described previously (Johe et al., 1996)." antibody: goat anti-mouse Ccd1/DIXDC1 (dilution, 1:500; R&D systems, AF5599, RRID:AB_2091196)

Annotated activities:
1. activity of Dixdc1 [PMID 27829159]
   occurs in: postsynapse (part of glutamatergic synapse (part of cerebral cortex)) [PMID 27829159]

Gene products: Dixdc1